# birA regulon

Organism: Bacillus subtilis 168
Source: SubtiWiki

trigger enzyme

Repressed targets (12):
- yhfR (BSU_10340), unknown
Operon panU-yhfT-yhfS-yhfR
  - yhfU (BSU_10370), S protein of pantothenate ECF transporter
  - yhfT (BSU_10360), unknown
  - yhfS (BSU_10350), unknown
- yuiG (BSU_32030), putative S protein of an ECF transporter
Operon bioW-bioA-bioF-bioD-bioB-bioI-ytbQ
  - bioW (BSU_30240), pimeloyl-CoA synthase
  - bioA (BSU_30230), lysine-8-amino-7-oxononanoate aminotransferase
  - bioF (BSU_30220), 8-amino-7-oxononanoate synthase
  - bioD (BSU_30210), dethiobiotin synthase
  - bioB (BSU_30200), biotin synthase
  - bioI (BSU_30190), cytochrome P450 enzyme
  - ytbQ (BSU_30180), unknown

Regulator gene: biotin acetyl-CoA-carboxylase ligase and biotin regulon repressor (BirA-biotinoyl-5'-AMP)
Function: regulation of biotin synthesis, addition of biotin to proteins
Locus: BSU_22440
